Organism: Borreliella burgdorferi (strain ZS7) (Borrelia burgdorferi)

Sub-pathway: S-adenosyl-L-methionine from L-methionine
Step 1 of 1: S-adenosylmethionine synthase, gene metK (BbuZS7_0378), UniProt B7J1U8, EC 2.5.1.6
  L-methionine + ATP + H2O = S-adenosyl-L-methionine + phosphate + diphosphate [RHEA:21080]
  Cofactors: Mg(2+), K(+)
  Location: Cytoplasm
  Function: Catalyzes the formation of S-adenosylmethionine (AdoMet) from methionine and ATP. The overall synthetic reaction is composed of two sequential steps, AdoMet formation and the subsequent tripolyphosphate hydrolysis which occurs prior to release of AdoMet from the enzyme.
  Evidence for the pathway: by sequence model

Pathway: S-adenosyl-L-methionine biosynthesis (amino-acid biosynthesis) in Borreliella burgdorferi (strain ZS7) (Borrelia burgdorferi).
